A drug

## Properties
- Formula: C20H18N4O5S2
- Exact mass: 458.0719
- Mol weight: 458.52

## Efficacy
- Antibacterial (veterinary), Cell wall biosynthesis inhibitor

## Targets
- penicillin binding protein

## Pathways of the targets
- Peptidoglycan biosynthesis (ko00550)

## Interactions
- Drug interaction

## Class
- Antibacterial
- DG01710  beta-Lactam antibiotic
- DG01714  Cephalosporin skeleton group
- DG01488  Cephem

This drug is Cefalonium (BAN).
KEGG drug D07634
Also called: Cepravin dry cow (TN)

## Classification
- Drug groups > Antibacterial > DG01710  beta-Lactam antibiotic > DG01714  Cephalosporin skeleton group > DG01488  Cephem
- Antimicrobials > Antibacterials > Cell wall biosynthesis inhibitor, beta-lactam > Other cephalosporin

## Comment
- beta-Lactams, cephalosporins

## Cross-references
- CAS: 5575-21-3
- PubChem: 51091938
- LigandBox: D07634
- NIKKAJI: J10.564C
